COL4A5 mutation
KEGG variant 1287v1, Homo sapiens
Type: Loss of function
Gene: COL4A5  collagen alpha-5(IV) chain isoform 1 precursor

[Variations]
  mutations; OmimVar: 303630

[Networks]
  Cytoskeleton in muscle cells (nt06539)
  Integrin signaling (nt06548)

[Diseases]
  Alport syndrome (H00581)

[References]
  Adone A and Anjankar A. Alport Syndrome: A Comprehensive Review. Cureus 15:e47129 (2023) doi:10.7759/cureus.47129
